Kinetic measurements of one enzymatic reaction
Pisum sativum: formate---tetrahydrofolate ligase (EC 6.3.4.3). Source: Enzymes for synthesis of 10-formyltetrahydrofolate in plants. Characterization of a monofunctional 10-formyltetrahydrofolate synthetase and copurification of 5,10-methylenetetrahydrofolate dehydrogenase and 5,10-methenyltetrahydrofolate cyclohydrolase activities (PMID 8304211).
  forward direction; tissue cotyledon; pH 7.5; Km(ATP) 1.2e-05 M, Km(5,6,7,8-Tetrahydropteroylpentaglutamate) 3e-06 M, Km(Formate) 3.5e-05 M, specific enz. activity 0.0001758 mol s^-1 g^-1

Reaction: ATP + Formate + 5,6,7,8-Tetrahydropteroylpentaglutamate <-> ADP + Phosphate + 10-Formyltetrahydrofolylpentaglutamate (SABIO-RK)